Thermodynamics of the reactions of D-arabino-3-hexulose phosphate formaldehyde lyase (EC 4.1.2.-), NIST TECRDB

D-arabino-3-hexulose 6-phosphate(aq) = D-ribulose 5-phosphate(aq) + formaldehyde(aq)
  Ferenci T.; Strfm T.; Quayle J.R.; Biochem. J.; 144 477 (1974). Method: enzymatic assay and spectrophotometry. Buffer: phosphate (0.05 mol dm-3).
  - K' 4E-05, T 303.15 K, pH 7, rating B